Text mining of the figure suggests these Homo sapiens genes: MTOR, FASN, SCD, PSMA5, CAT, TNF, BAX

Caption: Schematic diagram showed that β-sitosterol reduced LPS-induced oxidative stress and inflammation, while increasing the expression of anti-apoptotic proteins and activating the HIF-1α/mTOR signaling pathway to inhibit apoptosis and improve lipid synthesis-related gene expression.
Paper: β-Sitosterol Suppresses Lipopolysaccharide-Induced Inflammation and Lipogenesis Disorder in Bovine Mammary Epithelial Cells. Yating Fan, et al. Int J Mol Sci. 2023 Oct;24(19):14644. PMC10572156, F7
Pathway figure: Beta-Sitosterol Suppresses Lipopolysaccharide-Induced Inflammation and Lipogenesis Disorder in Bovine Mammary Epithelial Cells
